Caption: Synthetic pathway for the preparation of compounds 2–11.
Paper: Synthesis and Biological Properties of Novel Triazole-Thiol and Thiadiazole Derivatives of the 1,2,4-Triazole-3(5)-one Class. Esra Düğdü, et al. Molecules. 2014 Feb;19(2):2199-2212. PMC6271615, SF1
Pathway figure: Synthetic pathway for the preparation of compounds 2–11
